REXO1 (REX1, RNA exonuclease 1 homolog (S. cerevisiae))
Signalling relations curated in SPIKE. Organism: Homo sapiens.

- Interacts with: PAFAH1B2 (IP) [PMID 16169070]